Spodoptera littoralis pheromone biosynthesis

Organisms with evidence: Bombyx mori
Source: MetaCyc
The source copy stores no step order; order and directions below are inferred from shared metabolites.

Identifier: PWY-7656
Synonyms: (9Z,11E)-tetradeca-9,11-dien-1-yl acetate biosynthesis
Pathway class: Hormone, Neurotransmitter, and Signaling Molecule Biosynthesis; Metabolic Clusters
Expected taxonomic range: Lepidoptera

Reactions in order:
1. palmitoyl-CoA + an oxidized electron-transfer flavoprotein + H+ => (2E)-hexadecenoyl-CoA + a reduced electron-transfer flavoprotein (EC 1.3.8.9; RXN-16540)
   no enzyme is linked to this step in the database
2. (2E)-hexadecenoyl-CoA + H2O <=> (S)-3-hydroxyhexadecanoyl-CoA (EC 4.2.1.17; RXN-14272)
   enzyme: (E)-hexadec-2-enoyl-CoA hydratase, gene not recorded
3. (S)-3-hydroxyhexadecanoyl-CoA + NAD+ <=> 3-oxopalmitoyl-CoA + NADH + H+ (EC 1.1.1.211; RXN-14271)
   enzyme: (S)-3-hydroxypalmitoyl-CoA oxidoreductase, gene not recorded
4. coenzyme A + 3-oxopalmitoyl-CoA => acetyl-CoA + myristoyl-CoA (EC 2.3.1.155; 2.3.1.155-RXN)
   no enzyme is linked to this step in the database
5. myristoyl-CoA + 2 ferrocytochrome b5 + oxygen + 2 H+ => (11E)-tetradecenoyl-CoA + 2 ferricytochrome b5 + 2 H2O (EC 1.14.19.24; 1.14.99.31-RXN)
   enzyme: myristoyl-CoA 11-(E) desaturase, gene not recorded (protein acyl-CoA 11-desaturase)
6. (11E)-tetradecenoyl-CoA + 2 ferrocytochrome b5 + oxygen + 2 H+ => (9Z,11E)-tetradec-9,11-dienoyl-CoA + 2 ferricytochrome b5 + 2 H2O (EC 1.14.19.-; RXN-16547)
   enzyme: (11E)-tetradecenoyl-CoA 9Z desaturase, gene not recorded
7. (9Z,11E)-tetradec-9,11-dienoyl-CoA + 2 NADPH + 2 H+ => (9Z,11E)-tetradeca-9,11-dien-1-ol + coenzyme A + 2 NADP+ (EC 1.2.1.84; RXN-16550)
   no enzyme is linked to this step in the database
8. palmitoyl-CoA + 2 ferrocytochrome b5 + oxygen + 2 H+ => (11Z)-hexadecenoyl-CoA + 2 ferricytochrome b5 + 2 H2O (EC 1.14.19.5; RXN-15112)
   enzyme: palmitoyl-CoA 11-(Z) desaturase, gene not recorded (protein acyl-CoA 11-desaturase)
   enzyme: palmitoyl-CoA 11-desaturase [Bombyx mori], encoded by Bmpgdesat1 (BGIBMGA011563)
9. (11Z)-hexadecenoyl-CoA + an oxidized electron-transfer flavoprotein + H+ => (2E,11Z)-hexadec-2,11-dienoyl-CoA + a reduced electron-transfer flavoprotein (EC 1.3.8.9; RXN-16557)
   no enzyme is linked to this step in the database
10. (2E,11Z)-hexadec-2,11-dienoyl-CoA + H2O <=> (3S,11Z)-3-hydroxyhexadec-11-enoyl-CoA (EC 4.2.1.17; RXN-16558)
   no enzyme is linked to this step in the database
11. (3S,11Z)-3-hydroxyhexadec-11-enoyl-CoA + NAD+ <=> (11Z)-3-oxohexadecenoyl-CoA + NADH + H+ (EC 1.1.1.211; RXN-16559)
   no enzyme is linked to this step in the database
12. coenzyme A + (11Z)-3-oxohexadecenoyl-CoA => acetyl-CoA + (9Z)-tetradecenoyl-CoA (EC 2.3.1.155; RXN-16561)
   no enzyme is linked to this step in the database
13. (9Z,11E)-tetradeca-9,11-dien-1-ol + acetyl-CoA => (9Z,11E)-tetradeca-9,11-dien-1-yl acetate + coenzyme A (EC 2.3.1.-; RXN-16549)
   no enzyme is linked to this step in the database
   follows step 4, 7
14. myristoyl-CoA + 2 ferrocytochrome b5 + oxygen + 2 H+ => (11Z)-tetradecenoyl-CoA + 2 ferricytochrome b5 + 2 H2O (EC 1.14.19.5; 1.14.99.32-RXN)
   enzyme: myristoyl-CoA 11-(Z) desaturase, gene not recorded (protein acyl-CoA 11-desaturase)
   follows step 4
15. (11Z)-tetradecenoyl-CoA + 2 NADPH + 2 H+ => (11Z)-tetradecenol + coenzyme A + 2 NADP+ (EC 1.2.1.84; RXN-16551)
   no enzyme is linked to this step in the database
16. (11Z)-tetradecenol + acetyl-CoA => (11Z)-tetradecen-1-yl acetate + coenzyme A (EC 2.3.1.-; RXN-16552)
   no enzyme is linked to this step in the database
   follows step 4, 12
17. (9Z)-tetradecenoyl-CoA + 2 NADPH + 2 H+ => (9Z)-tetradecenol + coenzyme A + 2 NADP+ (EC 1.2.1.84; RXN-16553)
   no enzyme is linked to this step in the database
   follows step 12
18. (9Z)-tetradecenol + acetyl-CoA => (9Z)-tetradecen-1-yl acetate + coenzyme A (EC 2.3.1.-; RXN-16554)
   no enzyme is linked to this step in the database
   follows step 4, 12
19. (11E)-tetradecenoyl-CoA + 2 NADPH + 2 H+ => (11E)-tetradecenol + coenzyme A + 2 NADP+ (EC 1.2.1.84; RXN-16555)
   no enzyme is linked to this step in the database
   follows step 5
20. (11E)-tetradecenol + acetyl-CoA => (11E)-tetradecen-1-yl acetate + coenzyme A (EC 2.3.1.-; RXN-16556)
   no enzyme is linked to this step in the database
   follows step 4, 12
21. myristoyl-CoA + 2 NADPH + 2 H+ => tetradecan-1-ol + coenzyme A + 2 NADP+ (EC 1.2.1.84; RXN-16562)
   no enzyme is linked to this step in the database
   follows step 4
22. tetradecan-1-ol + acetyl-CoA => tetradecan-1-yl acetate + coenzyme A (EC 2.3.1.-; RXN-16563)
   no enzyme is linked to this step in the database
   follows step 4, 12

Genes (1): Bmpgdesat1
